Phenolic Compounds From the Stems and Leaves of Berchemia lineata (L.) DC
Phenolic Compounds From the Stems and Leaves of Berchemia lineata (L.) DC. Yitong Li, et al. Front Chem. 2022;10:889441. PMC9047694, F1

Plausible biosynthetic pathway for 1.
